Reaction: H(+) (MNXM1) [side 1] + 22:0-18:3-PS (MNXM32629) [side 2] + ADP (MNXM40333) [side 1] + phosphate (MNXM9) [side 1] = 22:0-18:3-PS (MNXM32629) [side 1] + ATP (MNXM3) [side 1] + H2O (WATER) [side 1]
Mass and charge balanced. Transport between compartments.

The same reaction in each source database:
- ModelSEED: H2O [inside] + ATP [inside] + 1-22:0-2-18:3-phosphatidylserine [inside] = ADP [inside] + Phosphate [inside] + H+ [inside] + 1-22:0-2-18:3-phosphatidylserine [outside]

Names: Mg2+-ATPase; 3.6.3.1-RXN.ce.metaexp.CPD-8406_CPD-8406; ATP phosphohydrolase (phospholipid-flipping); aminophospholipid-transporting ATPase; flippase; phospholipid-translocating ATPase
EC numbers: 3.6.3.1 (Transferred entry: 7.6.2.1)
Source identifiers: ModelSEED rxn18334
MetaNetX MNXR174661
